Automatic matches of the figure's words to Homo sapiens gene names (unchecked): AKT2, TRAF6, IRAK2, IRAK1, MIR146A, EBP, KLF13, INHBA, CXCL12, KLF6, PKNOX1, SMAD2, HDAC1, STAT1, JAK1

Caption: MicroRNAs (inculding let-7c, miR-27a, 124,145, 146a, 155, 181a, 124, 222 and 233) could contribute to the M2 macrophage polarization. MicroRNA-induced M2 polarization mainly depends on the interaction with cytokines signaling and transcription factors pathway, such as TGF-β, IL-10, STAT1, C/EBPα.
Paper: Promising landscape for regulating macrophage polarization: epigenetic viewpoint. Dexi Zhou, et al. Oncotarget. 2017 Aug 22;8(34):57693-57706. PMC5593677, Figure 2
Pathway figure: Promising landscape for regulating macrophage polarization: epigenetic viewpoint
